2(R)-HPOT (cpd15057) in ModelSEED biochemistry

formula C18H29O4, charge -1, mass 309.0; SMILES CC/C=C\C/C=C\C/C=C\CCCCCC[C@@H](OO)C(=O)[O-]; InChIKey BFDKCISGMFXZOW-KITAFTRQSA-M

Synonyms: (2R)-(9Z,12Z,15Z)-2-Hydroperoxyoctadecatri-9,12,15-enoic acid; (2R,9Z,12Z,15Z)-2-hydroperoxyoctadeca-9,12,15-trienoate; (R)-2-hydroperoxy-(9Z,12Z,15Z)-octadecatrienoate; (R)-2-hydroperoxy-alpha-linolenate(1-); 2(R)-HpOTrE

KEGG C16341; ChEBI 76161

Formed in:
- O2 + Linolenate => 2(R)-HPOT (rxn49054)
Consumed in:
- 2 H+ + 2(R)-HPOT + Donor-H2 <=> H2O + 2(R)-HOT + Sulfur-Acceptors (rxn49005)
- H+ + 2(R)-HPOT => H2O + CO2 + Heptadecatrienal (rxn49175)